Candidate Homo sapiens genes, from OCR of the figure and alias matching: PFAS, SCAP, LIPC, MTOR, RPS6KB1

Caption: Schematic representation summarizing the integrated effects of PFA-enriched diets on intermediary metabolism in the broilers. The PFA reduced hepatic lipogenesis (downregulation of ACCα and SCAP), enhanced lipolysis (upregulation of ATGL and LIPC), and stimulated muscle protein synthesis via activation of mTOR pathway, which in turn resulted in similar body weights despite the decreased feed intake compared to the control diet. Abbreviations: ACC, acetyl-CoA carboxylase; ATGL, adipose triglyceride lipase; LIPC, hepatic triacylglycerol lipase; mTOR, mechanistic target of rapamycin; PFA, phytogenic feed additive; RPS6KB1, ribosomal protein S6 kinase beta 1; SCAP, sterol regulatory element–binding protein cleavage–activating protein.
Paper: Phytogenic feed additives improve broiler feed efficiency via modulation of intermediary lipid and protein metabolism–related signaling pathways. Joshua J. Flees, et al. Poult Sci. 2021 Mar;100(3):100963. PMC7936186, F6
Pathway figure: Schematic representation summarizing the integrated effects of PFA-enriched diets on intermediary metabolism in the broilers
